Psmb1 (MGI:MGI:104884)
Organism: Mus musculus
Type: Gene Ontology causal activity model

Other statements:
- Psmb1 (part of proteasome core complex) [direct assay: PMID 20498273]